Equation: a 2-methoxy-6-(all-trans-polyprenyl)phenol + 2 reduced [2Fe-2S]-[ferredoxin] + O2 + 2 H(+) = a 2-methoxy-6-(all-trans-polyprenyl)benzene-1,4-diol + 2 oxidized [2Fe-2S]-[ferredoxin] + H2O
Left side:
- a 2-methoxy-6-(all-trans-polyprenyl)phenol: POLYMER:9551; formula C7H8O2(C5H8)n, charge (0)(0)n; polymer of CHEBI:62731
- O2 [dioxygen]: CHEBI:15379; formula O2, charge 0; SMILES O=O
- 2 x reduced [2Fe-2S]-[ferredoxin]: GENERIC:10001; reactive part [2Fe-2S](1+) (CHEBI:33738)
- 2 x H(+) [hydron]: CHEBI:15378; formula H, charge 1; SMILES [H+]
Right side:
- a 2-methoxy-6-(all-trans-polyprenyl)benzene-1,4-diol: POLYMER:10858; formula C7H8O3(C5H8)n, charge (0)(0)n; polymer of CHEBI:84166
- H2O [water]: CHEBI:15377; formula H2O, charge 0; SMILES O
- 2 x oxidized [2Fe-2S]-[ferredoxin]: GENERIC:10000; reactive part [2Fe-2S](2+) (CHEBI:33737)
Status: approved, chemically balanced.
General form of 5 reaction(s):
- 2-methoxy-6-(all-trans-hexaprenyl)phenol + 2 reduced [2Fe-2S]-[ferredoxin] + O2 + 2 H(+) = 2-methoxy-6-(all-trans-hexaprenyl)benzene-1,4-diol + 2 oxidized [2Fe-2S]-[ferredoxin] + H2O (RHEA:81279)
- 2-methoxy-6-(all-trans-heptaprenyl)phenol + 2 reduced [2Fe-2S]-[ferredoxin] + O2 + 2 H(+) = 2-methoxy-6-(all-trans-heptaprenyl)benzene-1,4-diol + 2 oxidized [2Fe-2S]-[ferredoxin] + H2O (RHEA:81283)
- 2-methoxy-6-(all-trans-octaprenyl)phenol + 2 reduced [2Fe-2S]-[ferredoxin] + O2 + 2 H(+) = 2-methoxy-6-(all-trans-octaprenyl)benzene-1,4-diol + 2 oxidized [2Fe-2S]-[ferredoxin] + H2O (RHEA:81287)
- 2-methoxy-6-(all-trans-nonaprenyl)phenol + 2 reduced [2Fe-2S]-[ferredoxin] + O2 + 2 H(+) = 2-methoxy-6-(all-trans-nonaprenyl)benzene-1,4-diol + 2 oxidized [2Fe-2S]-[ferredoxin] + H2O (RHEA:81291)
- 2-methoxy-6-(all-trans-decaprenyl)phenol + 2 reduced [2Fe-2S]-[ferredoxin] + O2 + 2 H(+) = 2-methoxy-6-(all-trans-decaprenyl)benzene-1,4-diol + 2 oxidized [2Fe-2S]-[ferredoxin] + H2O (RHEA:81295)

Enzymes curated in Swiss-Prot (5 proteins, 5 organisms):
- Caenorhabditis elegans: coq-6 (O01884; by sequence model)
- Danio rerio (Zebrafish) (Brachydanio rerio): coq6 (F1RAX8; by sequence model)
- Dictyostelium discoideum (Social amoeba): coq6 (Q54EN1; by sequence model)
- Drosophila melanogaster (Fruit fly): Coq6 (Q9VMQ5; by sequence model)
- Xenopus tropicalis (Western clawed frog) (Silurana tropicalis): coq6 (Q6DF46; by sequence model)

Literature: PMID:38425362

Enzyme classification: EC 1.14.15.46, 2-methoxy-6-polyprenylphenol 4-hydroxylase
Gene Ontology function: GO:0120538 2-methoxy-6-polyprenolphenol 4-hydroxylase activity
Cross-references: MetaCyc RXN-18460; KEGG R12658
Rhea entry RHEA:81183.
